Curated chemical-gene interactions, Comparative Toxicogenomics Database
Organism: Bos taurus

Interactions in context:
- GUSB protein results in increased hydrolysis of the compound (PMID 14701853)
- Taurocholic Acid inhibits the reaction [GUSB protein results in increased hydrolysis of the compound] (PMID 14701853)

Compound: Glucuronides (MeSH D020719)
